2-Hydroxy-5-methyl-cis,cis-muconic semialdehyde (cpd04139) in ModelSEED biochemistry

formula C7H7O4, charge -1, mass 155.0; SMILES C/C(C=O)=C/C=C(/O)C(=O)[O-]; InChIKey ADNFTGVUUFRKSK-JGDUWUCISA-M

Synonyms: (2E,4Z)-2-Hydroxy-5-methyl-6-oxohexa-2,4-dienoate; 2-hydroxy-5-methylmuconate semialdehyde

KEGG C06760; MetaCyc CPD-9163; BiGG hmccms

Formed in:
- O2 + 4-Methylcatechol => H+ + 2-Hydroxy-5-methyl-cis,cis-muconic semialdehyde (rxn03607, EC 1.13.11.2)
Consumed in:
- H2O + 2-Hydroxy-5-methyl-cis,cis-muconic semialdehyde => Formate + H+ + 2-Oxohex-trans-4-enoate (rxn03608, EC 3.7.1.9)
- H2O + NAD + 2-Hydroxy-5-methyl-cis,cis-muconic semialdehyde => NADH + 2 H+ + 2-Hydroxy-5-methyl-cis,cis-muconate (rxn03654, EC 1.2.1.32)
- H2O + 2-Hydroxy-5-methyl-cis,cis-muconic semialdehyde => Formate + H+ + 2-Hydroxy-cis-hex-2,4-dienoate (rxn04096, EC 3.7.1.9)